# ONECUT1
Organism: Homo sapiens
Identifier: Q9UBC0
Protein name: Hepatocyte nuclear factor 6

Regulation collected from pathway and interaction resources:
- CREBBP (Histone lysine acetyltransferase CREBBP) acts on ONECUT1 [BioGRID, HPRD, iPTMnet; PMID 10811635]
- FOXM1 (Forkhead box protein M1) acts on ONECUT1 [SPIKE, Wang; PMID 16618419]
- NR0B2 (Nuclear receptor subfamily 0 group B member 2) inhibits ONECUT1 [SignaLink3; PMID 18459945]
- Signalling regulators without a cited paper, each activates ONECUT1: GH1, NEK4 [Wang]
- ONECUT1 (Hepatocyte nuclear factor 6) induces transcription of ONECUT1 [ExTRI, NTNU.Curated; PMID 12029624, 12509444, 15381696, 16618419]
- CEBPA (CCAAT/enhancer-binding protein alpha) represses transcription of ONECUT1 [ExTRI, NTNU.Curated, PAZAR, DoRothEA confidence D; PMID 10803577]
- EZH2 (Histone-lysine N-methyltransferase EZH2) induces transcription of ONECUT1 [IntAct; PMID 25417162]
- HNF1B (Hepatocyte nuclear factor 1-beta) induces transcription of ONECUT1 [GEREDB, KEGG; PMID 16380477]
- ONECUT3 (One cut domain family member 3) induces transcription of ONECUT1 [GOA; PMID 11944891]
- Transcription factors without a cited paper, each regulates transcription of ONECUT1: FOXM1 [TFe, DoRothEA confidence A]
- Binding partners, no direction known: FOXA2 [HPRD, SPIKE; PMID 12509444]; UFL1 [KEGG]

Intercellular roles and location: intracellular
SignaLink pathways: Nuclear hormone receptor